Organism: Arabidopsis thaliana

Subunits
ATP-citrate synthase beta chain protein 2 (ACLB-2, UniProt Q9FGX1), 2 copies, EC 2.3.3.8. ATP citrate-lyase is the primary enzyme responsible for the synthesis of cytosolic acetyl-CoA, used for the elongation of fatty acids and biosynthesis of isoprenoids, flavonoids and malonated derivatives. May supply substrate to the cytosolic acetyl-CoA carboxylase, which generates the malonyl-CoA used for the synthesis of a multitude of compounds, including very long chain fatty acids and flavonoids. Required for normal growth and development and elongation of C18 fatty acids to C20 to C24 fatty acids in seeds. n contrast to all known animal ACL enzymes having a homomeric structure, plant ACLs are composed of alpha and beta chains.
Succinyl-CoA ligase [ADP-forming] subunit beta, mitochondrial (At2g20420, UniProt O82662), 2 copies, EC 6.2.1.5

Reactions catalysed
Succinyl-CoA + Adenosine diphosphate + Phosphate => Adenosine triphosphate + Coenzyme A + Succinic acid

Enzyme or complex: succinyl-CoA synthetase